SOX2 (SRY (sex determining region Y)-box 2)
Signalling relations curated in SPIKE. Organism: Homo sapiens.

Member of: Oct3/4-Sox2 (complex); Pax6-Sox2 (complex); SOX (family)
Upstream: SIX3 activates (+) SOX2 by transcription regulation. In the optic cup [Liu 2006, PMID 17066077]
Upstream: PAX6 activates (+) SOX2 by transcription regulation. In the lens placode [Smith 2009, PMID 19666824] [Inoue 2007, PMID 17825048]
Upstream: NOTCH1 activates (+) SOX2 by transcription regulation [Daudet 2007, PMID 17537801]
Upstream: MIR145 inhibits (-) SOX2 by mrna stability [Xu 2009, PMID 19409607]
Upstream: BRCA1 activates (+) SOX2 by transcription regulation [Kondo 2004, PMID 15574597]
Downstream: SOX2 activates (+) CDH2 by transcription regulation. In the ppr [Smith 2009, PMID 19666824]
Downstream: SOX2 activates (+) ATOH1 by transcription regulation [Kiernan 2005, PMID 15846349]
Downstream: SOX2 activates (+) NANOG by transcription regulation [Pan 2007, PMID 17211451]
Interacts with: PAX6 [PMID 11358870, 17825048]